IFN pathway of elephant shark
Evolution of Interferons and Interferon Receptors. Chris J. Secombes, et al. Front Immunol. 2017;8:209. PMC5332411, Figure 3

The IFN pathway of elephant shark. CISH, cytokine-inducible SH2-containing protein; IFN, interferon; IFNAR, IFN alpha receptor; IRF, IFN regulatory factor; ISGs, IFN-stimulated genes; JAKs, Janus kinases; STAT, signal transducer and activator of transcription protein; PIAS, protein inhibitors of activated STAT; PRR, pattern recognition receptor; SOCS, suppressors of cytokine signaling.

Possible Homo sapiens genes, matched automatically to the figure's text: IRF2, IRF3, IRF4, IRF6, IRF7, IRF8, IRF9, SOCS2, SOCS3, SOCS4, PIAS1, PIAS2, PIAS3, PIAS4, IFNAR2, IFNR
